Organism: Bacillus subtilis 168
Source: BsubCyc 2.6

Steps:
1. methylglyoxal + bacillithiol => (1→3)-β-D-galactobiose
   enzyme: putative lactoylglutathione lyase, encoded by glxA (BSU38370); evidence: computational, PMID 22960854
2. (1→3)-β-D-galactobiose + H2O => bacillithiol + (R)-lactate + H+
   enzyme: glyoxalase II, encoded by glxB (BSU32660)

Genes (2): glxA, glxB

The pathway described above is: methylglyoxal degradation IX

Identifier: PWY8J2-23
Pathway class: Methylglyoxal Detoxification
